References for The P-type ATPase (P-ATPase) Superfamily (TC 3.A.3) (part 3 of 4)
============================================================

Mattle D., Zhang L., Sitsel O., Pedersen LT., Moncelli MR., Tadini-Buoninsegni F., Gourdon P., Rees DC., Nissen P. and Meloni G. (2015). A sulfur-based transport pathway in Cu+-ATPases. EMBO Rep. 16(6):728-40.
Maudoux, O., H. Batoko, C. Oecking, K. Gevaert, J. Vandekerckhove, M. Boutry, and P. Morsomme. (2000). A plant plasma membrane H+-ATPase expressed in yeast is activated by phosphorylation at its penultimate residue and binding of 14-3-3 regulatory proteins in the absence of fusicoccin. J. Biol. Chem. 275: 17762-17770.
Maynaud, G., B. Brunel, E. Yashiro, M. Mergeay, J.C. Cleyet-Marel, and A. Le Quéré. (2014). CadA of Mesorhizobium metallidurans isolated from a zinc-rich mining soil is a P(IB-2)-type ATPase involved in cadmium and zinc resistance. Res. Microbiol. 165: 175-189.
McKenna, M.J., B.M. Adams, V. Chu, J.A. Paulo, and S. Shao. (2022). ATP13A1 prevents ERAD of folding-competent mislocalized and misoriented proteins. Mol. Cell 82: 4277-4289.e10.
McKenna, M.J., S.I. Sim, A. Ordureau, L. Wei, J.W. Harper, S. Shao, and E. Park. (2020). The endoplasmic reticulum P5A-ATPase is a transmembrane helix dislocase. Science 369:.
McLaughlin, H.P., Q. Xiao, R.B. Rea, H. Pi, P.G. Casey, T. Darby, A. Charbit, R.D. Sleator, S.A. Joyce, R.E. Cowart, C. Hill, P.E. Klebba, and C.G. Gahan. (2012). A putative P-type ATPase required for virulence and resistance to haem toxicity in Listeria monocytogenes. PLoS One 7: e30928.
Meier, A., H. Erler, and E. Beitz. (2018). Targeting Channels and Transporters in Protozoan Parasite Infections. Front Chem 6: 88.
Meng, D., L. Bruschweiler-Li, F. Zhang, and R. Brüschweiler. (2015). Modulation and Functional Role of the Orientations of the N- and P-Domains of Cu+ -Transporting ATPase along the Ion Transport Cycle. Biochemistry 54: 5095-5102.
Meydan, S., D. Klepacki, S. Karthikeyan, T. Margus, P. Thomas, J.E. Jones, Y. Khan, J. Briggs, J.D. Dinman, N. Vázquez-Laslop, and A.S. Mankin. (2017). Programmed Ribosomal Frameshifting Generates a Copper Transporter and a Copper Chaperone from the Same Gene. Mol. Cell 65: 207-219.
Meyer, D.J., C. Gatto, and P. Artigas. (2019). Na/K Pump Mutations Associated with Primary Hyperaldosteronism Cause Loss of Function. Biochemistry 58: 1774-1785.
Middleton, D.A. (2025). Illuminating High-Affinity ATP Binding to the Sodium-Potassium Pump Using Solid-State NMR Spectroscopy. Molecules 30:.
Mikkelsen, S.A., L.S. Mogensen, B. Vilsen, R.S. Molday, A.L. Vestergaard, and J.P. Andersen. (2019). Asparagine-905 of the mammalian phospholipid flippase ATP8A2 is essential for lipid substrate-induced activation of ATP8A2 dephosphorylation. J. Biol. Chem. [Epub: Ahead of Print]
Mills R.F., M.L. Doherty, R.L. López-Marqués, T. Weimar, P. Dupree, M.G. Palmgren, J.K. Pittman, and L.E. Williams. (2008). ECA3, a golgi-localized P2A-type ATPase, plays a crucial role in manganese nutrition in Arabidopsis. Plant Physiol. 146: 116-128.
Miranda M., Pardo JP. and Petrov VV. (2011). Structure-function relationships in membrane segment 6 of the yeast plasma membrane Pma1 H(+)-ATPase. Biochim Biophys Acta. 1808(7):1781-9.
Mogensen, L.S., S.A. Mikkelsen, F. Tadini-Buoninsegni, R. Holm, E. Matsell, B. Vilsen, R.S. Molday, and J.P. Andersen. (2023). On the track of the lipid transport pathway of the phospholipid flippase ATP8A2 - Mutation analysis of residues of the transmembrane segments M1, M2, M3 and M4. Biochim. Biophys. Acta. Mol. Cell Res 119570. [Epub: Ahead of Print]
Moniakis J., M.B. Coukell, A. Forer. (1995). Molecular cloning of an intracellular P-type ATPase from Dictyostelium that is up-regulated in calcium-adapted cells. J. Biol. Chem. 270: 28276-28281.
Moore, C.M., E.M. Hoey, A. Trudgett, and D.J. Timson. (2012). A plasma membrane Ca2+-ATPase (PMCA) from the liver fluke, Fasciola hepatica. Int J Parasitol 42: 851-858.
Moreno I., L. Norambuena, D. Maturana, M. Toro, C. Vergara, A. Orellana, A. Zurita-Silva, V.R. Ordenes. (2008). AtHMA1 Is a Thapsigargin-sensitive Ca2+/Heavy Metal Pump. J. Biol. Chem. 283: 9633-9641.
Moreno, C., S. Jiao, S. Yano, and M. Holmgren. (2022). Disease mutations of human α3 Na/K-ATPase define extracellular Na binding/occlusion kinetics at ion binding site III. PNAS Nexus 1: pgac205.
Morii, M., M. Yamauchi, T. Ichikawa, T. Fujii, Y. Takahashi, S. Asano, N. Takeguchi, and H. Sakai. (2008). Involvement of the H3O+-Lys-164 -Gln-161-Glu-345 charge transfer pathway in proton transport of gastric H+,K+-ATPase. J. Biol. Chem. 283: 16876-16884.
Morrill, G.A., A.B. Kostellow, L. Liu, R.K. Gupta, and A. Askari. (2016). Evolution of the α-Subunit of Na/K-ATPase from Paramecium to Homo sapiens: Invariance of Transmembrane Helix Topology. J. Mol. Evol. [Epub: Ahead of Print]
Morsomme, P., M. Chami, S. Marco, J. Nader, K.A. Ketchum, A. Goffeau, and J.-L. Rigaud. (2002). Characterization of a hyperthermophilic P-type ATPase from Methanococcus jannaschii expressed in yeast. J. Biol. Chem. 277: 29608-29616.
Morth J.P., B.P. Pedersen, M.S. Toustrup-Jensen, T.L. Sørensen, J. Petersen, J.P. Andersen, B. Vilsen, P. Nissen. (2007). Crystal structure of the sodium-potassium pump. Nature. 450: 1043-1049.
Mou, Y.N., B.J. Gao, K. Ren, S.M. Tong, S.H. Ying, and M.G. Feng. (2020). P-type Na/K ATPases essential and nonessential for cellular homeostasis and insect pathogenicity of. Virulence 11: 1415-1431.
Mu, J., C. Xue, L. Fu, Z. Yu, M. Nie, M. Wu, X. Chen, K. Liu, R. Bu, Y. Huang, B. Yang, J. Han, Q. Jiang, K.C. Chan, R. Zhou, H. Li, A. Huang, Y. Wang, and Z. Liu. (2023). Conformational cycle of human polyamine transporter ATP13A2. Nat Commun 14: 1978.
Mukherjee, T., D. Mandal, and A. Bhaduri. (2001). Leishmania plasma membrane Mg2+-ATPase is a H+/K+-antiporter involved in glucose symport. J. Biol. Chem. 276: 55563-55569.
Mukherji, S.T., L. Brambilla, K.B. Stuart, I. Mayes, L.C. Kutz, Y. Chen, L.A. Barbosa, I. Elmadbouh, J.P. McDermott, S.T. Haller, M.F. Romero, M. Soleimani, J. Liu, J.I. Shapiro, G.V. Blanco, Z. Xie, and S.V. Pierre. (2023). Na/K-ATPase signaling tonically inhibits sodium reabsorption in the renal proximal tubule. FASEB J. 37: e22835.
Mukhopadhyay, S. and A.D. Linstedt. (2011). Identification of a gain-of-function mutation in a Golgi P-type ATPase that enhances Mn2+ efflux and protects against toxicity. Proc. Natl. Acad. Sci. USA 108: 858-863.
Møller, J.V., C. Olesen, A.M. Winther, and P. Nissen. (2010). What can be learned about the function of a single protein from its various X-ray structures: the example of the sarcoplasmic calcium pump. Methods Mol Biol 654: 119-140.
Naaz, S., N. Ahmad, M.R. Jameel, A.A. Al-Huqail, F. Khan, and M.I. Qureshi. (2023). Impact of Some Toxic Metals on Important ABC Transporters in Soybean ( L.). ACS Omega 8: 27597-27611.
Naik, P.K., M. Srivastava, P. Bajaj, S. Jain, A. Dubey, P. Ranjan, R. Kumar, and H. Singh. (2011). The binding modes and binding affinities of artemisinin derivatives with Plasmodium falciparum Ca2+-ATPase (PfATP6). J Mol Model 17: 333-357.
Nakakihara, E., H. Kondo, S. Nakashima, and B. Ezaki. (2009). Role of N-terminal His-rich Domain of Oscillatoria brevis Bxa1 in Both Ag(I)/Cu(I) and Cd(II)/Zn(II) Tolerance. Open Microbiol J 3: 15-22.
Nakamura, J., Y. Maruyama, G. Tajima, M. Suwa, and C. Sato. (2022). Elongation and Contraction of Scallop Sarcoplasmic Reticulum (SR): ATP Stabilizes Ca-ATPase Crystalline Array Elongation of SR Vesicles. Int J Mol Sci 23:.
Nakamura, J., Y. Maruyama, G. Tajima, Y. Komeiji, M. Suwa, and C. Sato. (2021). Ca-ATPase Molecules as a Calcium-Sensitive Membrane-Endoskeleton of Sarcoplasmic Reticulum. Int J Mol Sci 22:.
Nakanishi, H., K. Irie, K. Segawa, K. Hasegawa, Y. Fujiyoshi, S. Nagata, and K. Abe. (2020). Crystal structure of a human plasma membrane phospholipid flippase. J. Biol. Chem. 295: 10180-10194.
Nakanishi, H., T. Nishizawa, K. Segawa, O. Nureki, Y. Fujiyoshi, S. Nagata, and K. Abe. (2020). Transport Cycle of Plasma Membrane Flippase ATP11C by Cryo-EM. Cell Rep 32: 108208.
Nakazawa, N., X. Xu, O. Arakawa, and M. Yanagida. (2019). Coordinated Roles of the Putative Ceramide-Conjugation Protein, Cwh43, and a Mn-Transporting, P-Type ATPase, Pmr1, in Fission Yeast. G3 (Bethesda) 9: 2667-2676.
Neef, J., V.F. Andisi, K.S. Kim, O.P. Kuipers, and J.J. Bijlsma. (2011). Deletion of a cation transporter promotes lysis in Streptococcus pneumoniae. Infect. Immun. 79: 2314-2323.
Nelson, J.W., A.A. McDonough, Z. Xiang, D.L. Ralph, J.A. Robertson, J.F. Giani, K.E. Bernstein, and S.B. Gurley. (2021). Local and downstream actions of proximal tubule angiotensin II signaling on Na transporters in the mouse nephron. Am. J. Physiol. Renal Physiol 321: F69-F81.
Nielsen, H.N., K. Spontarelli, R. Holm, J.P. Andersen, A.P. Einholm, P. Artigas, and B. Vilsen. (2019). Distinct effects of Q925 mutation on intracellular and extracellular Na and K binding to the Na, K-ATPase. Sci Rep 9: 13344.
Norimatsu, Y., K. Hasegawa, N. Shimizu, and C. Toyoshima. (2017). Protein-phospholipid interplay revealed with crystals of a calcium pump. Nature 545: 193-198.
Nwanna, E.E., E. Mukwevho, E. Okello, A.O. Ayeleso, E.O. Ibukun, and G. Oboh. (2025). Eggplant ( spp.) Fruits Dietary Polyphenols Upregulate the Expression of Glucose Transporter Protein in Palmitate-Induced Diabetic Cell Line C2C12. Int J Mol Sci 26:.
Nyblom, M., H. Poulsen, P. Gourdon, L. Reinhard, M. Andersson, E. Lindahl, N. Fedosova, and P. Nissen. (2013). Crystal structure of Na+, K+-ATPase in the Na+-bound state. Science 342: 123-127.
Okamoto, S., T. Naito, R. Shigetomi, Y. Kosugi, K. Nakayama, H. Takatsu, and H.W. Shin. (2020). The N- or C-terminal cytoplasmic regions of P4-ATPases determine their cellular localization. Mol. Biol. Cell 31: 2115-2124.
Okunade, G.W., M.L. Miller, M. Azhar, A. Andringa, L.P. Sanford, T. Doetschman, V. Prasad, and G.E. Shull. (2007). Loss of the Atp2c1 secretory pathway Ca2+-ATPase (SPCA1) in mice causes Golgi stress, apoptosis, and midgestational death in homozygous embryos and squamous cell tumors in adult heterozygotes. J. Biol. Chem. 282: 26517-26527.
Olesen C., M. Picard, A.M. Winther, C. Gyrup, J.P. Morth, C. Oxvig, J.V. Møller, P. Nissen. (2007). The structural basis of calcium transport by the calcium pump. Nature. 450: 1036-1042.
Onat OE., Gulsuner S., Bilguvar K., Nazli Basak A., Topaloglu H., Tan M., Tan U., Gunel M. and Ozcelik T. (2013). Missense mutation in the ATPase, aminophospholipid transporter protein ATP8A2 is associated with cerebellar atrophy and quadrupedal locomotion. Eur J Hum Genet. 21(3):281-5.
Orädd, F., J.H. Steffen, P. Gourdon, and M. Andersson. (2022). Copper binding leads to increased dynamics in the regulatory N-terminal domain of full-length human copper transporter ATP7B. PLoS Comput Biol 18: e1010074.
Padilla-Benavides T., McCann CJ. and Arguello JM. (2013). The mechanism of Cu+ transport ATPases: interaction with CU+ chaperones and the role of transient metal-binding sites. J Biol Chem. 288(1):69-78.
Palmgren M.G., Christensen G. (1994). Functional comparisons between plant plasma membrane H(+)-ATPase isoforms expressed in yeast. J. Biol. Chem. 269: 3027-3033.
Paulusma CC. and Elferink RP. (2010). P4 ATPases--the physiological relevance of lipid flipping transporters. FEBS Lett. 584(13):2708-16.
Paweletz, L.C., S.L. Holtbrügge, M. Löb, D. De Vecchis, L.V. Schäfer, T. Günther Pomorski, and B.H. Justesen. (2023). Anionic Phospholipids Stimulate the Proton Pumping Activity of the Plant Plasma Membrane P-Type H-ATPase. Int J Mol Sci 24:.
Pedersen, B.P., M.J. Buch-Pedersen, J.P. Morth, M.G. Palmgren, and P. Nissen. (2007). Crystal structure of the plasma membrane proton pump. Nature 450: 1111-1114.
Perandrés-López, R., M.P. Sánchez-Cañete, F. Gamarro, and S. Castanys. (2018). Functional role of highly-conserved residues of the N-terminal tail and first transmembrane segment of a P4-ATPase. Biochem. J. [Epub: Ahead of Print]
Pérez-Gordones, M.C., J.R. Ramírez-Iglesias, V. Cervino, G.L. Uzcanga, G. Benaim, and M. Mendoza. (2017). Evidence of the presence of a calmodulin-sensitive plasma membrane Ca2+-ATPase in Trypanosoma equiperdum. Mol Biochem Parasitol 213: 1-11.
Pérez-Victoria, F.J., F. Gamarro, M. Ouellette, and S. Castanys. (2003). Functional cloning of the miltefosine transporter. A novel P-type phospholipid translocase from Leishmania involved in drug resistance. J. Biol. Chem. 278: 49965-49971.
Peréz-Victoria, F.J., Sanchez-Canete, M.P., Castanys, S., and Gamarro, F. (2006). Phospholipid translocation and miltefosine potency require both L. donovani miltefosine transporter and the new protein LdRos3 in Leishmania parasites. J. Biol. Chem. 281: 23766-23775.
Petrov, V.V. (2009). Functioning of Saccharomyces cerevisiae Pma1 H+-ATPase carrying the minimal number of cysteine residues. Biochemistry (Mosc) 74: 1155-1163.
Petrov, V.V. (2015). Role of loop L5-6 connecting transmembrane segments M5 and M6 in biogenesis and functioning of yeast Pma1 H+-ATPase. Biochemistry (Mosc) 80: 31-44.
Petrov, V.V. (2017). Functioning of Yeast Pma1 H+-ATPase under Changing Charge: Role of Asp739 and Arg811 Residues. Biochemistry (Mosc) 82: 46-59.
Petrovich, G.D., G.R. Corradi, and H.P. Adamo. (2022). The effect of metal ions on the Spf1p P5A-ATPase. High sensitivity to irreversible inhibition by zinc. Arch Biochem Biophys 732: 109450.
Petrovich, G.D., G.R. Corradi, C.H. Pavan, S. Noli Truant, and H.P. Adamo. (2021). Highly exposed segment of the Spf1p P5A-ATPase near transmembrane M5 detected by limited proteolysis. PLoS One 16: e0245679.
Petrushanko, I.Y., V.A. Mitkevich, A.A. Anashkina, A.A. Adzhubei, K.M. Burnysheva, V.A. Lakunina, Y.V. Kamanina, E.A. Dergousova, O.D. Lopina, O.O. Ogunshola, A.Y. Bogdanova, and A.A. Makarov. (2016). Direct interaction of β-amyloid with Na,K-ATPase as a putative regulator of the enzyme function. Sci Rep 6: 27738.
Phuong, H.T., Y. Ishiwata-Kimata, and Y. Kimata. (2023). An ER-accumulated mutant of yeast Pma1 causes membrane-related stress to induce the unfolded protein response. Biochem. Biophys. Res. Commun. 667: 58-63.
Pi, H., R. Sun, J.R. McBride, A.R.S. Kruse, K.N. Gibson-Corley, E.S. Krystofiak, M.R. Nicholson, J.M. Spraggins, Q. Zhou, and E.P. Skaar. (2023). Clostridioides difficile ferrosome organelles combat nutritional immunity. Nature 623: 1009-1016.
Plattner, H. (2014). Calcium Regulation in the Protozoan Model, Paramecium tetraurelia. J Eukaryot Microbiol 61: 95-114.
Pohland, A.C. and D. Schneider. (2019). Mg2+ homeostasis and transport in cyanobacteria - at the crossroads of bacterial and chloroplast Mg2+ import. Biol Chem. [Epub: Ahead of Print]
Pomorski, T., R. Lombardi, H. Riezman, P.F. Devaux, G. van Meer, and J.C. Holthuis. (2003). Drs2p-related P-type ATPases Dnf1p and Dnf2p are required for phospholipid translocation across the yeast plasma membrane and serve a role in endocytosis. Mol. Biol. Cell. 14(3):1240-1254.
Pontel, L.B., M.E. Audero, M. Espariz, S.K. Checa, and F.C. Soncini. (2007). GolS controls the response to gold by the hierarchical induction of Salmonella-specific genes that include a CBA efflux-coding operon. Mol. Microbiol. 66: 814-825.
Poulsen, H., H. Khandelia, J.P. Morth, M. Bublitz, O.G. Mouritsen, J. Egebjerg, and P. Nissen. (2010). Neurological disease mutations compromise a C-terminal ion pathway in the Na+/K+-ATPase. Nature 467: 99-102.
Poulsen, H., P. Nissen, O.G. Mouritsen, and H. Khandelia. (2012). Protein kinase A (PKA) phosphorylation of Na+/K+-ATPase opens intracellular C-terminal water pathway leading to third Na+-binding site in molecular dynamics simulations. J. Biol. Chem. 287: 15959-15965.
Poulsen, L.R., R.L. López-Marqués, S.C. McDowell, J. Okkeri, D. Licht, A. Schulz, T. Pomorski, J.F. Harper, and M.G. Palmgren. (2008). The Arabidopsis P4-ATPase ALA3 Localizes to the Golgi and Requires a β-Subunit to Function in Lipid Translocation and Secretory Vesicle Formation. Plant Cell 20: 658-676.
Prell, J., G. Mulley, F. Haufe, J.P. White, A. Williams, R. Karunakaran, J.A. Downie, and P.S. Poole. (2012). The PTS(Ntr) system globally regulates ATP-dependent transporters in Rhizobium leguminosarum. Mol. Microbiol. 84: 117-129.
Prontera, P., P. Sarchielli, S. Caproni, C. Bedetti, L.M. Cupini, P. Calabresi, and C. Costa. (2018). Epilepsy in hemiplegic migraine: Genetic mutations and clinical implications. Cephalalgia 38: 361-373.
Purohit, R., M.O. Ross, S. Batelu, A. Kusowski, T.L. Stemmler, B.M. Hoffman, and A.C. Rosenzweig. (2018). Cu-specific CopB transporter: Revising P-type ATPase classification. Proc. Natl. Acad. Sci. USA. [Epub: Ahead of Print]
Qiao, C., N. Yin, H.Y. Gu, J.L. Zhu, J.H. Ding, M. Lu, and G. Hu. (2016). Atp13a2 Deficiency Aggravates Astrocyte-Mediated Neuroinflammation via NLRP3 Inflammasome Activation. CNS Neurosci Ther 22: 451-460.
Qiu, L.Y., E. Krieger, G. Schaftenaar, H.G. Swarts, P.H. Willems, J.J. De Pont, and J.B. Koenderink. (2005). Reconstruction of the complete ouabain-binding pocket of Na,K-ATPase in gastric H,K-ATPase by substitution of only seven amino acids. J. Biol. Chem. 280: 32349-32355.
Raimunda, D., T. Padilla-Benavides, S. Vogt, S. Boutigny, K.N. Tomkinson, L.A. Finney, and J.M. Argüello. (2013). Periplasmic response upon disruption of transmembrane Cu transport in Pseudomonas aeruginosa. Metallomics 5: 144-151.
Rajendran, V.M., P. Sangan, J. Geibel, and H.J. Binder. (2000). Ouabain-sensitive H,K-ATPase functions as Na,K-ATPase in apical membranes of rat distal colon. J. Biol. Chem. 275: 13035-13040.
Ray, N.B., L. Durairaj, B.B. Chen, B.J. McVerry, A.J. Ryan, M. Donahoe, A.K. Waltenbaugh, C.P. O'Donnell, F.C. Henderson, C.A. Etscheidt, D.M. McCoy, M. Agassandian, E.C. Hayes-Rowan, T.A. Coon, P.L. Butler, L. Gakhar, S.N. Mathur, J.C. Sieren, Y.Y. Tyurina, V.E. Kagan, G. McLennan, and R.K. Mallampalli. (2010). Dynamic regulation of cardiolipin by the lipid pump Atp8b1 determines the severity of lung injury in experimental pneumonia. Nat. Med. 16: 1120-1127.
Recoulat Angelini, A.A., E.A. Roman, and F.L. González Flecha. (2024). The Structural Stability of Membrane Proteins Revisited: Combined Thermodynamic and Spectral Phasor Analysis of SDS-induced Denaturation of a Thermophilic Cu(I)-transport ATPase. J. Mol. Biol. 436: 168689.
Remy, E., M. Meyer, F. Blaise, M. Chabirand, N. Wolff, M.H. Balesdent, and T. Rouxel. (2008). The Lmpma1 gene of Leptosphaeria maculans encodes a plasma membrane H+-ATPase isoform essential for pathogenicity towards oilseed rape. Fungal Genet Biol 45: 1122-1134.
Rensing, C., B. Fan, R. Sharma, B. Mitra, amd B.P. Rosen. (2000). CopA: an Escherichia coli Cu(I)-translocating P-type ATPase. Proc. Natl. Acad. Sci. USA 97: 652-656.
Rensing, C., M. Ghosh, and B.P. Rosen. (1999). Families of soft-metal-ion transporting ATPase. J. Bacteriol. 181: 5891-5897.
Rensing, C., Y. Sun, B. Mitra, and B.P. Rosen. (1998). Pb(II)-translocating P-type ATPases. J. Biol. Chem. 273: 32614-32617.
Reyes, N., and D.C. Gadsby. (2006). Ion permeation through the Na+ ,K+ -ATPase. Nature 443: 470-474.
Riekhof, W.R. and D.R. Voelker. (2009). The yeast plasma membrane P(4)-ATPases are major transporters for lysophospholipids. Biochim. Biophys. Acta. 1791: 620-627.
Riekhof, W.R. and Voelker, D.R. (2006). Uptake and utilization of lyso-phosphatidylethanolamine by Saccharomyces cerevisiae. J. Biol. Chem. 281: 36588-36596.
Riekhof, W.R., J. Wu, M.A. Gijón, S. Zarini, R.C. Murphy, and D.R. Voelker. (2007). Lysophosphatidylcholine metabolism in Saccharomyces cerevisiae: the role of P-type ATPases in transport and a broad specificity acyltransferase in acylation. J. Biol. Chem. 282: 36853-36861.
Roberts, C.S., S. Muralidharan, F. Ni, and B. Mitra. (2020). Structural Role of the First Four Transmembrane Helices in ZntA, a P-Type ATPase from. Biochemistry 59: 4488-4498.
Rocafull, M.A., F.J. Romero, L.E. Thomas, and J.R. del Castillo. (2011). Isolation and cloning of the K+-independent, ouabain-insensitive Na+-ATPase. Biochim. Biophys. Acta. 1808: 1684-1700.
Rodacker, V., M. Toustrup-Jensen, and B. Vilsen. (2006). Mutations Phe785Leu and Thr618Met in Na+,K+-ATPase, associated with familial rapid-onset dystonia parkinsonism, interfere with Na+ interaction by distinct mechanisms. J. Biol. Chem. 281: 18539-18548.
Rodríguez, Y. and M. Májeková. (2020). Structural Changes of Sarco/Endoplasmic Reticulum Ca-ATPase Induced by Rutin Arachidonate: A Molecular Dynamics Study. Biomolecules 10:.
Rodríguez-Navarro, A. and B. Benito. (2010). Sodium or potassium efflux ATPase a fungal, bryophyte, and protozoal ATPase. Biochim. Biophys. Acta. 1798: 1841-1853.
Roegner, M.E., H.Y. Chen, and R.D. Watson. (2018). Molecular cloning and characterization of a sarco/endoplasmic reticulum Ca ATPase (SERCA) from Y-organs of the blue crab (Callinectes sapidus). Gene 673: 12-21.
Roland, B.P. and T.R. Graham. (2016). Directed evolution of a sphingomyelin flippase reveals mechanism of substrate backbone discrimination by a P4-ATPase. Proc. Natl. Acad. Sci. USA 113: E4460-4466.
Roland, B.P., T. Naito, J.T. Best, C. Arnaiz-Yépez, H. Takatsu, R.J. Yu, H.W. Shin, and T.R. Graham. (2019). Yeast and human P4-ATPases transport glycosphingolipids using conserved structural motifs. J. Biol. Chem. 294: 1794-1806.
Rosewich, H., A. Ohlenbusch, P. Huppke, L. Schlotawa, M. Baethmann, I. Carrilho, S. Fiori, C.M. Lourenço, S. Sawyer, R. Steinfeld, J. Gärtner, and K. Brockmann. (2014). The expanding clinical and genetic spectrum of ATP1A3-related disorders. Neurology 82: 945-955.
Rossbach, S., D.J. Mai, E.L. Carter, L. Sauviac, D. Capela, C. Bruand, and F.J. de Bruijn. (2008). Response of Sinorhizobium meliloti to elevated concentrations of cadmium and zinc. Appl. Environ. Microbiol. 74: 4218-4221.
Rossini, G.P. and A. Bigiani. (2011). Palytoxin action on the Na+,K+-ATPase and the disruption of ion equilibria in biological systems. Toxicon 57: 429-439.
Rothenbücher, M.C., S.J. Facey, D. Kiefer, M. Kossmann, and A. Kuhn. (2006). The cytoplasmic C-terminal domain of the Escherichia coli KdpD protein functions as a K+ sensor. J. Bacteriol. 188: 1950-1958.
Roy, A.S., S. Miskinyte, A. Garat, A. Hovnanian, M.A. Krzewinski-Recchi, and F. Foulquier. (2020). SPCA1 governs the stability of TMEM165 in Hailey-Hailey disease. Biochimie 174: 159-170.
Ruaud, A.F., L. Nilsson, F. Richard, M.K. Larsen, J.L. Bessereau, and S. Tuck. (2009). The C. elegans P4-ATPase TAT-1 regulates lysosome biogenesis and endocytosis. Traffic 10: 88-100.
Rui, H., A. Das, R. Nakamoto, and B. Roux. (2018). Proton Countertransport and Coupled Gating in the Sarcoplasmic Reticulum Calcium Pump. J. Mol. Biol. 430: 5050-5065.
Rustad, M.D., O. Roopnarine, R.L. Cornea, and D.D. Thomas. (2023). Interaction of DWORF with SERCA and PLB as determined by EPR spectroscopy. Biochem. Biophys. Res. Commun. 645: 97-102.
Rutherford, J.C., J.S. Cavet, and N.J. Robinson. (1999). Cobalt-dependent transcriptional switching by a dual-effector MerR-like protein regulates a cobalt-exporting variant CPx-type ATPase. J. Biol. Chem. 274: 25827-25832.
Sacchetto, R., I. Bertipaglia, S. Giannetti, L. Cendron, F. Mascarello, E. Damiani, E. Carafoli, and G. Zanotti. (2012). Crystal structure of sarcoplasmic reticulum Ca2+-ATPase (SERCA) from bovine muscle. J Struct Biol 178: 38-44.
Safaei, R., S. Otani, B.J. Larson, M.L. Rasmussen, and S.B. Howell. (2008). Transport of cisplatin by the copper efflux transporter ATP7B. Mol Pharmacol 73: 461-468.
Sahoo, S.K., S.A. Shaikh, D.H. Sopariwala, N.C. Bal, D.S. Bruhn, W. Kopec, H. Khandelia, and M. Periasamy. (2015). The N Terminus of Sarcolipin Plays an Important Role in Uncoupling Sarco-endoplasmic Reticulum Ca2+-ATPase (SERCA) ATP Hydrolysis from Ca2+ Transport. J. Biol. Chem. 290: 14057-14067.
Sai, K.V. and J.E. Lee. (2024). Crossing the membrane-What does it take to flip a phospholipid? Structural and biochemical advances on P4-ATPase flippases. J. Biol. Chem. 300: 107738.
Salustros, N., C. Grønberg, N.S. Abeyrathna, P. Lyu, F. Orädd, K. Wang, M. Andersson, G. Meloni, and P. Gourdon. (2022). Structural basis of ion uptake in copper-transporting P-type ATPases. Nat Commun 13: 5121.
Santos, P., L.M. Salazar, M. Maya-Hoyos, and C.Y. Soto. (2023). Specific targeting to the P-type ATPase Membrane Transporter, CtpF, of antituberculous compounds obtained by structure-based design. Int J Mycobacteriol 12: 459-462.
Sartorel, E., E. Barrey, R.K. Lau, and J. Thorner. (2015). Plasma membrane aminoglycerolipid flippase function is required for signaling competence in the yeast mating pheromone response pathway. Mol. Biol. Cell 26: 134-150.
Satoh-Nagasawa, N., M. Mori, N. Nakazawa, T. Kawamoto, Y. Nagato, K. Sakurai, H. Takahashi, A. Watanabe, and H. Akagi. (2012). Mutations in Rice (Oryza sativa) Heavy Metal ATPase 2 (OsHMA2) Restrict the Translocation of Zinc and Cadmium. Plant Cell Physiol. 53: 213-224.
Scarborough, G.A. (1999). Structure and function of the P-type ATPases. Curr. Opin. Cell Biol. 11: 517-522.
Schack, V.R., R. Holm, and B. Vilsen. (2012). Inhibition of phosphorylation of na+,k+-ATPase by mutations causing familial hemiplegic migraine. J. Biol. Chem. 287: 2191-2202.
Schäffers, O.J.M., J.G.J. Hoenderop, R.J.M. Bindels, and J.H.F. de Baaij. (2018). The rise and fall of novel renal magnesium transporters. Am. J. Physiol. Renal Physiol 314: F1027-F1033.
Scheiner-Bobis, G. (2002). The sodium pump. Its molecular properties and mechanics of ion transport. Eur. J. Biochem. 269: 2424-2433.
Scherer, J. and D.H. Nies. (2009). CzcP is a novel efflux system contributing to transition metal resistance in Cupriavidus metallidurans CH34. Mol. Microbiol. 73: 601-621.
Schiøtt, M., S.M. Romanowsky, L. Baekgaard, M.K. Jakobsen, M.G. Palmgren, and J.F. Harper. (2004). A plant plasma membrane Ca2+ pump is required for normal pollen tube growth and fertilization. Proc. Natl. Acad. Sci. USA 101: 9502-9507.
Schlosser, P., N. Scherer, F. Grundner-Culemann, S. Monteiro-Martins, S. Haug, I. Steinbrenner, B. Uluvar, M. Wuttke, Y. Cheng, A.B. Ekici, G. Gyimesi, E.D. Karoly, F. Kotsis, J. Mielke, M.F. Gomez, B. Yu, M.E. Grams, J. Coresh, E. Boerwinkle, M. Köttgen, F. Kronenberg, H. Meiselbach, R.P. Mohney, S. Akilesh, , M. Schmidts, M.A. Hediger, U.T. Schultheiss, K.U. Eckardt, P.J. Oefner, P. Sekula, Y. Li, and A. Köttgen. (2023). Genetic studies of paired metabolomes reveal enzymatic and transport processes at the interface of plasma and urine. Nat. Genet. [Epub: Ahead of Print]
Schmidt, R.S., J.P. Macêdo, M.E. Steinmann, A.G. Salgado, P. Bütikofer, E. Sigel, D. Rentsch, and P. Mäser. (2018). Transporters of Trypanosoma brucei-phylogeny, physiology, pharmacology. FEBS J. 285: 1012-1023.
Schmutz, I., V. Jagannathan, F. Bartenschlager, V.M. Stein, A.D. Gruber, T. Leeb, and M.L. Katz. (2019). ATP13A2 missense variant in Australian Cattle Dogs with late onset neuronal ceroid lipofuscinosis. Mol Genet Metab. [Epub: Ahead of Print]
Schoner, W. (2002). Endogenous cardiac glycosides, a new class of steroid hormones. Eur. J. Biochem. 269: 2440-2448.
Seflova, J., N.R. Habibi, J.Q. Yap, S.R. Cleary, X. Fang, P.M. Kekenes-Huskey, L.M. Espinoza-Fonseca, J.B. Bossuyt, and S.L. Robia. (2022). Fluorescence lifetime imaging microscopy reveals sodium pump dimers in live cells. J. Biol. Chem. 298: 101865.
Šeflová, J., P. Čechová, T. Štenclová, M. Šebela, and M. Kubala. (2018). Identification of cisplatin-binding sites on the large cytoplasmic loop of the Na/K-ATPase. J Enzyme Inhib Med Chem 33: 701-706.
Segall, L., R. Scanzano, M.A. Kaunisto, M. Wessman, A. Palotie, J.J. Gargus, and R. Blostein. (2004). Kinetic alterations due to a missense mutation in the Na,K-ATPase alpha2 subunit cause familial hemiplegic migraine type 2. J. Biol. Chem. 279: 43692-43696.
Segawa, K., A. Kikuchi, T. Noji, Y. Sugiura, K. Hiraga, C. Suzuki, K. Haginoya, Y. Kobayashi, M. Matsunaga, Y. Ochiai, K. Yamada, T. Nishimura, S. Iwasawa, W. Shoji, F. Sugihara, K. Nishino, H. Kosako, M. Ikawa, Y. Uchiyama, M. Suematsu, H. Ishikita, S. Kure, and S. Nagata. (2021). A sublethal ATP11A mutation associated with neurological deterioration causes aberrant phosphatidylcholine flipping in plasma membranes. J Clin Invest 131:.
Segawa, K., S. Kurata, Y. Yanagihashi, T.R. Brummelkamp, F. Matsuda, and S. Nagata. (2014). Caspase-mediated cleavage of phospholipid flippase for apoptotic phosphatidylserine exposure. Science 344: 1164-1168.
Seigneurin-Berny, D., A. Gravot, P. Auroy, C. Mazard, A. Kraut, G. Finazzi, D. Grunwald, F. Rappaport, A. Vavasseur, J. Joyard, P. Richaud, and N. Rolland. (2006). HMA1, a new Cu-ATPase of the chloroplast envelope, is essential for growth under adverse light conditions. J. Biol. Chem. 281: 2882-2892.
Shah, V.S., D.K. Meyerholz, X.X. Tang, L. Reznikov, M. Abou Alaiwa, S.E. Ernst, P.H. Karp, C.L. Wohlford-Lenane, K.P. Heilmann, M.R. Leidinger, P.D. Allen, J. Zabner, P.B. McCray, Jr, L.S. Ostedgaard, D.A. Stoltz, C.O. Randak, and M.J. Welsh. (2016). Airway acidification initiates host defense abnormalities in cystic fibrosis mice. Science 351: 503-507.